Organism: Homo sapiens
Source: CORUM
Purification: ion exchange chromatography
Reference: PMID 10880450

Subunits (4):
- BAZ1A (bromodomain adjacent to zinc finger domain 1A): Bromodomain adjacent to zinc finger domain protein 1A
- CHRAC1 (chromatin accessibility complex subunit 1): Chromatin accessibility complex protein 1
- POLE3 (DNA polymerase epsilon 3, accessory subunit): DNA polymerase epsilon subunit 3
- SMARCA5 (SNF2 related chromatin remodeling ATPase 5): SWI/SNF-related matrix-associated actin-dependent regulator of chromatin subfamily A member 5

Complex: HuCHRAC complex
HuCHRAC is a member of the ISWI-containing chromatin remodelling complexes. The polyclonal antibodies against ISWI do not discriminate between hSNF2L and hSNF2H.
Functions: DNA binding; protein binding; ATP binding; nucleus; DNA topological change
